Ccdc66 (MGI:MGI:2443639)
GO-CAM causal activity model. Organism: Mus musculus.

Annotated activities:
- Ccdc66 acts causally upstream of or within post-embryonic retina morphogenesis in camera-type eye [mutant phenotype: PMID 21680557]
- Ccdc66 acts causally upstream of or within retinal rod cell development (occurs in photoreceptor layer outer segment; results in development of retinal rod cell) [mutant phenotype: PMID 21680557]